Decreased,  plasma 11-ketotestosterone level leads to Decreased spermatogenesis
Key event relationship 2166, AOP-Wiki
Upstream event: Decreased,  plasma 11-ketotestosterone level
Downstream event: Decreased spermatogenesis

Part of:
- Inhibition of 11β-hydroxylase leading to decresed population trajectory (AOP 349)